Pathway figure: Model of Aspergillus PacC activation
Paper: A Fungal pH-Responsive Signaling Pathway Regulating Aspergillus Adaptation and Invasion into the Cornea. Xia Hua, et al. Invest Ophthalmol Vis Sci. 2010 Mar;51(3):1517-1523. PMC2868430, F4
Text mining of the figure suggests these Homo sapiens genes: PAM, LRIT1, SHCBP1, PAGR1, SERPINE1, SERPINB2, TTR

Caption: Model of Aspergillus PacC activation. Receptors at the fungal cell membrane sense ambient pH conditions and signal an intracellular pathway to proteolytically cleave PacC into an active transcription factor that upregulates selected fungal genes. (Modified from Peñas MM, Hervas-Aguilar A, Munera-Huertas T, et al. Further characterization of the signaling proteolysis step in the Aspergillus nidulans pH signal transduction pathway. Eukaryot Cell. 2007;6:960–970, doi:10.1128/EC.00047-07. Amended with permission from the American Society for Microbiology.)
